Source: MetaCyc pathway diagram

Processes:
1. lipid IVA + CMP-Kdo => α-Kdo-(2→6)-lipid IVA + H+ + CMP
   catalysed by: WaaA [plasma membrane] (inhibited by R. sphaeroides lipid A [plasma membrane], α-D-Kdo-(2→4)-α-D-Kdo-(2→6)-lipid A [plasma membrane], synthetic E. coli lipid A [plasma membrane], α-Kdo-(2->4)-α-Kdo-(2->6)-lipid IVA [plasma membrane], lipid A disaccharide [plasma membrane], lipid IVB [plasma membrane], polymyxin B1 [plasma membrane]); GseA; WaaA
2. CMP-Kdo + α-Kdo-(2→6)-lipid IVA => H+ + α-Kdo-(2->4)-α-Kdo-(2->6)-lipid IVA + CMP
   catalysed by: GseA; WaaA [plasma membrane] (inhibited by tetraacyldisaccharide 4-phosphate [plasma membrane], synthetic E. coli lipid A [plasma membrane], lipid IVB [plasma membrane], α-Kdo-(2->4)-α-Kdo-(2->6)-lipid IVA [plasma membrane], polymyxin B1 [plasma membrane], lipid A disaccharide [plasma membrane], α-D-Kdo-(2→4)-α-D-Kdo-(2→6)-lipid A [plasma membrane], R. sphaeroides lipid A [plasma membrane]); WaaA
3. CMP-Kdo + α-Kdo-(2->4)-α-Kdo-(2->6)-lipid IVA => α-Kdo-(2->8)-α-Kdo-(2->4)-α-Kdo-(2->6)-lipid IVA + H+ + CMP
   catalysed by: WaaA; GseA
4. CMP-Kdo + α-Kdo-(2->8)-α-Kdo-(2->4)-α-Kdo-(2->6)-lipid IVA => H+ + α-Kdo-(2->8)-[α-Kdo-(2->4)]-α-Kdo-(2->4)-α-Kdo-(2->6)-lipid IVA + CMP
   catalysed by: GseA
5. α-Kdo-(2->4)-α-Kdo-(2->6)-lipid IVA + CMP-Kdo => CMP + α-Kdo-(2->4)-α-Kdo-(2->4)-α-Kdo-(2->6)-lipid IVA + H+
   catalysed by: GseA; WaaZ

This is the pathway Kdo transfer to lipid IVA (Chlamydia)

Identifier: PWY-6467
